Regulon: SAM-IV regulon
Species: Mycobacterium tuberculosis H37Rv
Database: RegPrecise 3
Biological process: Sulfur metabolism
Effector: S-adenosylmethionine
Regulator family: RF00634
Regulog: SAM-IV - Mycobacteriaceae
Regulator type: RNA regulatory element
Size: 3 genes in 1 operons
Method: comparative genomics reconstruction; positions are relative to the first gene's start codon

Regulated operons:
- metY-metX-Rv3342. Element: GTCATGAGCGCCAGC... at -155 (score 100.9). Genes: metY (Rv3340): O-acetylhomoserine sulfhydrylase (EC 2.5.1.49) / O-succinylhomoserine sulfhydrylase (EC 2.5.1.48); metX (Rv3341): Homoserine O-acetyltransferase (EC 2.3.1.31); Rv3342: Methyltransferase (EC 2.1.1.-).
